Organism: Bacillales
Source: RegPrecise 3
Regulator type: Transcription factor
Genomes: Bacillus clausii KSM-K16 (3 genes); Bacillus pumilus SAFR-032 (3 genes)
Most common sites: TGAAAATATTTTCCTTCTGTGAAAA, AGATTATATTTTCACAGAAGGAAAA, GGAAAATATTTTCATAGAAGGTGAG, TGAAAATATTTTCTTTCTGTGAAAA, AGATTATATTTTCACAGAAAGAAAA

Regulated gene orthologs, most conserved first:
- glvC (PTS system, maltose-specific IIC component (EC 2.7.1.69) / PTS system, maltose-specific IIB component (EC 2.7.1.69)): 2 of 2 genomes (ABC3580, BPUM_0660)
- glvA (Maltose-6'-phosphate glucosidase (EC 3.2.1.122)): 2 of 2 genomes (ABC3581, BPUM_0661)
- glvR2 (Transcriptional regulator of maltose utilization, RpiR family): 2 of 2 genomes (ABC3579, BPUM_0659)

Regulog: GlvR2 - Bacillales
Biological process: Maltose utilization
Effector: Maltose-6-phosphate
Regulator family: RpiR
